Current research on head and neck cancer-associated long noncoding RNAs
Current research on head and neck cancer-associated long noncoding RNAs. Wei Song, et al. Oncotarget. 2018 Jan 2;9(1):1403-1425. PMC5787447, F3

(A) silencing of PVT1 represses proliferation and decreases cyclin D1 expression through reducing recruitment of EZH2 and modulating TSHR; (B) down-regulated PTCSC3 promotes cell growth and inhibits apoptosis; (C) BANCR overexpression inhibits cell proliferation and invasion, and induces apoptosis through inactivation of ERK and p38 in PTC cell lines (TPC-1, K1, and BCPAP); (D) FAL1 can reduce the expression of CDKN1A via binding to BMI1, thus promoting proliferation and migration; (E) NEAT1 promotes migration and invasion, as well as increases the expression of β-catenin through the reduction of miR-214; (F) downregulation of NAMA inhibits apoptosis via modulating Raf- MEK-ERK signaling pathway; (G) down-regulated GAS8-AS1 promotes cell viability; (H) MALAT1 promotes proliferation and invasion by up-regulating the expression of IQGAP1 in FTC.

Possible Homo sapiens genes, matched automatically to the figure's text: PVT1, BANCR, NEAT1, EZH2, BMI1, TSHR, CDKN1A, CTNNB1, IQGAP1, NAMA, GAS8-AS1
